Reaction: 2-oxosuccinamate (MNXM1091726) + an L-alpha-amino acid (MNXM381) = L-asparagine (MNXM1107821) + a 2-oxo acid
Not balanced or not checked.

The same reaction in each source database:
- KEGG: L-Asparagine + 2-Oxo acid <=> 2-Oxosuccinamate + L-Amino acid

Names: L-asparagine:2-oxo-acid aminotransferase; asparagine--oxo-acid transaminase
EC numbers: 2.6.1.14 (asparagine--oxo-acid transaminase)
Source identifiers: KEGG R01346
MetaNetX MNXR147259
